RPS5 (ribosomal protein S5)
Signalling relations curated in SPIKE. Organism: Homo sapiens.

Member of: 40S ribosomal complex (complex); Ribosomal proteins (family)
Interacts with: NFKB2 (Y2H) [PMID 14743216, 17145710]; TBK1 (Y2H) [PMID 14743216, 17145710]; GRB2 (Y2H) [PMID 17145710]; IKBKG (Y2H) [PMID 14743216, 17145710]; MAP3K14 (Y2H) [PMID 14743216, 17145710]; RELB (Y2H) [PMID 14743216, 17145710]